EC 1.1.1.187: GDP-4-dehydro-D-rhamnose reductase

Other names: GDP-4-keto-6-deoxy-D-mannose reductase; GDP-4-keto-D-rhamnose reductase; guanosine diphosphate-4-keto-D-rhamnose reductase
Class: Oxidoreductases (EC 1.-.-.-) > Acting on the CH-OH group of donors (EC 1.1.-.-) > With NAD(+) or NADP(+) as acceptor (EC 1.1.1.-)
Reaction catalysed:
- GDP-alpha-D-rhamnose + NAD(+) = GDP-4-dehydro-alpha-D-rhamnose + NADH + H(+)
- GDP-alpha-D-rhamnose + NADP(+) = GDP-4-dehydro-alpha-D-rhamnose + NADPH + H(+)
- GDP-6-deoxy-alpha-D-talose + NADP(+) = GDP-4-dehydro-alpha-D-rhamnose + NADPH + H(+)
- GDP-6-deoxy-alpha-D-talose + NAD(+) = GDP-4-dehydro-alpha-D-rhamnose + NADH + H(+)
Rhea reactions: GDP-6-deoxy-alpha-D-talose + NADP(+) = GDP-4-dehydro-alpha-D-rhamnose + NADPH + H(+) (RHEA:10724); GDP-6-deoxy-alpha-D-talose + NAD(+) = GDP-4-dehydro-alpha-D-rhamnose + NADH + H(+) (RHEA:10728); GDP-alpha-D-rhamnose + NAD(+) = GDP-4-dehydro-alpha-D-rhamnose + NADH + H(+) (RHEA:13825); GDP-alpha-D-rhamnose + NADP(+) = GDP-4-dehydro-alpha-D-rhamnose + NADPH + H(+) (RHEA:13829)
Comments:
- The enzyme, which operates in the opposite direction to that shown, forms a mixture of GDP-alpha-D-rhamnose and its C-4 epimer, GDP-6-deoxy-alpha-D-talose. cf. EC 1.1.1.135 and EC 1.1.1.281.
